Organism: Caulobacter vibrioides (strain ATCC 19089 / CIP 103742 / CB 15) (Caulobacter crescentus)

Sub-pathway: GMP from XMP (L-Gln route)
Step 1 of 1: GMP synthase [glutamine-hydrolyzing], gene guaA (CC_1620), UniProt Q9A7U9, EC 6.3.5.2
  XMP + L-glutamine + ATP + H2O = GMP + L-glutamate + AMP + diphosphate + 2 H(+) [RHEA:11680]
  Evidence for the pathway: by sequence model

Pathway: GMP biosynthesis (purine metabolism) in Caulobacter vibrioides (strain ATCC 19089 / CIP 103742 / CB 15) (Caulobacter crescentus).
